Organism: Drosophila melanogaster

Components:
- TBC1d7 (UniProt Q9VCC4)
- Tsc1 (UniProt Q9VCC9)
- gig (UniProt Q9VW83)

Evidence: biological system reconstruction evidence based on inference from background scientific knowledge used in manual assertion (ECO:0005547)
References: PMID 11390358, PMID 29187524, PMID 33023929

Complex: TSC1-TSC2 complex
Complex Portal accession: CPX-2270
Also called: Tuberous sclerosis complex

Acts as a GTPase-activating protein (GAP) for the small GTPase RHEB (Q9VND8) thus negatively regulating Tor (Q9VK45) signaling. TBC1d7 has been shown to interact with Tsc1 in drosophila and may act to stabilize the complex but does not appear to itself regulate Tor, instead affecting growth through insulin-related pathways.

Gene Ontology: TSC1-TSC2 complex (GO:0033596); negative regulation of TOR signaling (GO:0032007); GTPase activator activity (GO:0005096)